R116301
Homo sapiens, Comparative Toxicogenomics Database, MeSH C400708

R116301 analog binds to protein:
- TACR1 (PMID 15698775)
